PPP1R14A
Organism: Homo sapiens
Identifier: Q96A00
Protein name: Protein phosphatase 1 regulatory subunit 14A

Regulation collected from pathway and interaction resources:
ILK (Scaffold protein ILK) activates PPP1R14A [BEL-Large-Corpus, CA1, Cui2007, HPRD, Kinexus, NCI-PID, PhosphoNetworks, PhosphoSite, SIGNOR, Wang, iPTMnet, phosphoELM; PMID 12144526, 11287002, 12030846, 12563012, 12604330, 15003508, 15184667, 15665049, 15212693, 16472257]
PRKCA (Protein kinase C alpha type) activates PPP1R14A [BEL-Large-Corpus, CA1, Cui2007, HPRD, HPRD-phos, InnateDB, Kinexus, PhosphoNetworks, PhosphoPoint, PhosphoSite, SIGNOR, Wang, iPTMnet, phosphoELM; PMID 12495628, 15003508, 11287002, 12030846, 12563012, 12604330, 15184667, 15665049, 15212693, 32471307]
PRKD1 (Serine/threonine-protein kinase D1) activates PPP1R14A [HPRD, HPRD-phos, InnateDB, PhosphoPoint, PhosphoSite, SIGNOR, iPTMnet, phosphoELM; PMID 15003508, 11287002, 12030846, 12604330, 15184667, 15665049, 12495628, 16472257, 32471307]
PRKCE (Protein kinase C epsilon type) activates PPP1R14A [HPRD, HPRD-phos, InnateDB, Kinexus, PhosphoPoint, PhosphoSite, SIGNOR, iPTMnet, phosphoELM; PMID 15003508, 11287002, 12030846, 12563012, 12604330, 15184667, 15665049, 32471307]
PRKCZ (Protein kinase C zeta type) activates PPP1R14A [HPRD, HPRD-phos, InnateDB, Kinexus, PhosphoPoint, PhosphoSite, SIGNOR, iPTMnet, phosphoELM; PMID 15003508, 11287002, 12030846, 12563012, 12604330, 15184667, 15665049, 32471307]
CAMK2A (Calcium/calmodulin-dependent protein kinase type II subunit alpha) acts on PPP1R14A [HPRD, Kinexus, PhosphoPoint, PhosphoSite, iPTMnet, phosphoELM; PMID 11287002, 12030846, 12563012, 12604330, 15003508, 15184667, 15665049]
DAPK3 (Death-associated protein kinase 3) activates PPP1R14A [HPRD, PhosphoPoint, PhosphoSite, REACH, SPIKE, iPTMnet, phosphoELM; PMID 11287002, 12030846, 12604330, 15003508, 15184667, 15665049, 12804574]
PKD1 (Polycystin-1) acts on PPP1R14A [HPRD, Kinexus, PhosphoSite, iPTMnet, phosphoELM; PMID 11287002, 12030846, 12563012, 12604330, 15003508, 15184667, 15665049]
CAMK2B (Calcium/calmodulin-dependent protein kinase type II subunit beta) acts on PPP1R14A [PhosphoPoint, PhosphoSite; PMID 11287002, 12030846, 12604330, 15003508, 15184667, 15665049]
CAMK2D (Calcium/calmodulin-dependent protein kinase type II subunit delta) acts on PPP1R14A [PhosphoPoint, PhosphoSite; PMID 11287002, 12030846, 12604330, 15003508, 15184667, 15665049]
CAMK2G (Calcium/calmodulin-dependent protein kinase type II subunit gamma) acts on PPP1R14A [PhosphoPoint, PhosphoSite, REACH, Sparser; PMID 11287002, 12030846, 12604330, 15003508, 15184667, 15665049]
ROCK2 (Rho-associated protein kinase 2) activates PPP1R14A [CA1, Cui2007, HPRD, Kinexus, PhosphoSite, SIGNOR, Wang, iPTMnet, phosphoELM; PMID 10869555, 12563012, 32471307]
CSNK1A1 (Casein kinase I isoform alpha) acts on PPP1R14A [HINT, HPRD, PhosphoPoint, SPIKE; PMID 12062430, 15003508]
PAK1 (Serine/threonine-protein kinase PAK 1) acts on PPP1R14A [Kinexus, iPTMnet, phosphoELM; PMID 12359219, 12563012]
PKN1 (Serine/threonine-protein kinase N1) activates PPP1R14A [CA1, Cui2007, Kinexus, Reactome, Wang; PMID 10924361, 12563012]
PRKACA (cAMP-dependent protein kinase catalytic subunit alpha) acts on PPP1R14A [HPRD, Kinexus, PhosphoSite, iPTMnet, phosphoELM; PMID 12563012, 12604330]
CSNK1D (Casein kinase I isoform delta) acts on PPP1R14A [HPRD, PhosphoPoint; PMID 15003508]
CSNK1E (Casein kinase I isoform epsilon) acts on PPP1R14A [HPRD, PhosphoPoint; PMID 15003508]
CSNK1G1 (Casein kinase I isoform gamma-1) acts on PPP1R14A [CA1, Cui2007, HPRD, PhosphoPoint, Wang; PMID 15003508]
CSNK1G2 (Casein kinase I isoform gamma-2) acts on PPP1R14A [HPRD, PhosphoPoint; PMID 15003508]
CSNK1G3 (Casein kinase I isoform gamma-3) acts on PPP1R14A [HPRD, PhosphoPoint; PMID 15003508]
PPP2CA (Serine/threonine-protein phosphatase 2A catalytic subunit alpha isoform) acts on PPP1R14A [Kinexus; PMID 12563012]
PRKCB (Protein kinase C beta type) activates PPP1R14A [NetworKIN, Wang; PMID 17570479]
PRKCD (Protein kinase C delta type) acts on PPP1R14A [HPRD, Kinexus, PhosphoSite, iPTMnet, phosphoELM; PMID 12563012]
PRKCG (Protein kinase C gamma type) acts on PPP1R14A [HPRD, PhosphoPoint; PMID 15003508]
PRKG1 (cGMP-dependent protein kinase 1) acts on PPP1R14A [HPRD, PhosphoSite, RLIMS-P, iPTMnet, phosphoELM; PMID 12804574]
TP53BP2 (Apoptosis-stimulating of p53 protein 2) inhibits PPP1R14A [SIGNOR; PMID 8549741]
Signalling regulators without a cited paper, each activates PPP1R14A: GRK1, PPARA, ROCK1 [Wang]
Signalling regulators without a cited paper, each acts on PPP1R14A: PRKX, PRKY [HPRD, PhosphoSite, phosphoELM]
GATA6 (Transcription factor GATA-6) induces transcription of PPP1R14A [ExTRI, NTNU.Curated; PMID 23275439, 25031021]
SP1 (Transcription factor Sp1) induces transcription of PPP1R14A [ExTRI, NTNU.Curated; PMID 22538237]
Phosphorylation at Ser12 by DAPK3 [KEA, PhosphoSite, REACH, phosphoELM; PMID 11287002, 12804574]
Phosphorylation at Thr38 by ILK [BEL-Large-Corpus, HPRD, KEA, NCI-PID, PhosphoNetworks, PhosphoSite, SIGNOR, phosphoELM; PMID 11287002, 12030846, 12563012, 12604330, 15003508, 15184667, 15665049, 12144526, 15212693, 16472257]; PRKCA [BEL-Large-Corpus, HPRD, KEA, PhosphoNetworks, PhosphoSite, SIGNOR, phosphoELM; PMID 15003508, 11287002, 12030846, 12563012, 12604330, 15184667, 15665049, 15212693, 32471307]; PRKCE [HPRD, KEA, PhosphoSite, SIGNOR, phosphoELM; PMID 15003508, 11287002, 12030846, 12563012, 12604330, 15184667, 15665049, 32471307]; PRKCZ [HPRD, KEA, PhosphoSite, SIGNOR, phosphoELM; PMID 15003508, 11287002, 12030846, 12563012, 12604330, 15184667, 15665049, 32471307]; PRKD1 [HPRD, KEA, PhosphoSite, SIGNOR, phosphoELM; PMID 15003508, 11287002, 12030846, 12604330, 15184667, 15665049, 32471307]; CAMK2A [KEA; PMID 11287002, 12030846, 12563012, 12604330, 15003508, 15184667, 15665049]; DAPK3 [HPRD, KEA, PhosphoSite, REACH, phosphoELM; PMID 11287002, 12030846, 12604330, 15003508, 15184667, 15665049, 12804574]; PKD1 [HPRD, KEA, PhosphoSite, phosphoELM; PMID 11287002, 12030846, 12563012, 12604330, 15003508, 15184667, 15665049]; CAMK2G [KEA; PMID 11287002, 12030846, 12604330, 15003508, 15184667, 15665049]; CAMK2B [KEA; PMID 11287002, 12030846, 12604330, 15003508, 15184667, 15665049]; CAMK2D [KEA; PMID 11287002, 12030846, 12604330, 15003508, 15184667, 15665049]; ROCK2 [HPRD, KEA, PhosphoSite, SIGNOR, phosphoELM; PMID 12563012, 32471307]; PAK1 [KEA; PMID 12359219, 12563012]; PRKCD [HPRD, KEA, PhosphoSite, phosphoELM; PMID 12563012]; PRKACA [HPRD, KEA, PhosphoSite, phosphoELM; PMID 12563012]; PRKG1 [HPRD, PhosphoSite, RLIMS-P, phosphoELM; PMID 12804574]; PKN1 [KEA, Reactome; PMID 12563012]; PPP2CA [KEA; PMID 12563012]; PRKX [HPRD, PhosphoSite, phosphoELM]; PRKY [HPRD, PhosphoSite, phosphoELM]
Phosphorylation at Ser130 by CAMK2A [HPRD, KEA, PhosphoSite, phosphoELM; PMID 12604330]; PRKACA [KEA; PMID 12604330]
Binding partners, no direction known: PRNP [Lit-BM-17, SPIKE; PMID 18482256]; PRNP [Lit-BM-17, SPIKE; PMID 18482256]

Intercellular roles and location: intracellular
NetPath pathways: Androgen receptor (AR)